Oxaliplatin (part 2 of 10)
Rattus norvegicus, Comparative Toxicogenomics Database, MeSH D000077150

- U 0126 inhibits the reaction [Oxaliplatin results in increased expression of BAX protein] (PMID 19428505)
- [Oxaliplatin co-treated with Topotecan] results in decreased expression of BAZ1A mRNA (PMID 25729387)
- [Oxaliplatin co-treated with Topotecan] results in decreased expression of BAZ2B mRNA (PMID 25729387)
- [Oxaliplatin co-treated with Topotecan] results in increased expression of BBC3 mRNA (PMID 25729387)
- [Oxaliplatin co-treated with Topotecan] results in increased expression of BBS9 mRNA (PMID 25729387)
- [Oxaliplatin co-treated with Topotecan] results in decreased expression of BBX mRNA (PMID 25729387)
- [Oxaliplatin co-treated with Topotecan] results in decreased expression of BCAR3 mRNA (PMID 25729387)
- [Oxaliplatin co-treated with Topotecan] results in decreased expression of BCCIP mRNA (PMID 25729387)
- [Oxaliplatin co-treated with Topotecan] results in decreased expression of BCKDHB mRNA (PMID 25729387)
- [Oxaliplatin co-treated with Topotecan] results in decreased expression of BCKDK mRNA (PMID 25729387)
- [Oxaliplatin co-treated with Topotecan] results in decreased expression of BCL11A mRNA (PMID 25729387)
- naringin inhibits the reaction [Oxaliplatin results in decreased expression of BCL2 mRNA] (PMID 38037725)
- naringin inhibits the reaction [Oxaliplatin results in decreased expression of BCL2 protein] (PMID 38037725)
- Oxaliplatin results in increased phosphorylation of and results in decreased activity of BCL2 protein (PMID 19428505)
- SB 203580 inhibits the reaction [Oxaliplatin results in increased phosphorylation of and results in decreased activity of BCL2 protein] (PMID 19428505)
- U 0126 inhibits the reaction [Oxaliplatin results in increased phosphorylation of and results in decreased activity of BCL2 protein] (PMID 19428505)
- [Oxaliplatin co-treated with Topotecan] results in increased expression of BCL2A1D mRNA (PMID 25729387)
- [Oxaliplatin co-treated with Topotecan] results in decreased expression of BCL2L13 mRNA (PMID 25729387)
- [Oxaliplatin co-treated with Topotecan] results in increased expression of BCL3 mRNA (PMID 25729387)
- [Oxaliplatin co-treated with Topotecan] results in increased expression of BCL6 mRNA (PMID 25729387)
- [Oxaliplatin co-treated with Topotecan] results in increased expression of BCL9L mRNA (PMID 25729387)
- [Oxaliplatin co-treated with Topotecan] results in decreased expression of BCLAF1 mRNA (PMID 25729387)
- [Oxaliplatin co-treated with Topotecan] results in increased expression of BCO1 mRNA (PMID 25729387)
- [Oxaliplatin co-treated with Topotecan] results in decreased expression of BDH1 mRNA (PMID 25729387)
- Lycopene inhibits the reaction [Oxaliplatin results in decreased expression of BDNF protein] (PMID 32544411)
- [Oxaliplatin co-treated with Topotecan] results in decreased expression of BEX4 mRNA (PMID 25729387)
- [Topotecan co-treated with Oxaliplatin] results in decreased expression of BEX4 mRNA (PMID 25729387)
- [Oxaliplatin co-treated with Topotecan] results in increased expression of BGLAP mRNA (PMID 25729387)
- [Oxaliplatin co-treated with Topotecan] results in increased expression of BGN mRNA (PMID 25729387)
- [Oxaliplatin co-treated with Topotecan] results in increased expression of BHLHE40 mRNA (PMID 25729387)
- [Oxaliplatin co-treated with Topotecan] results in increased expression of BHLHE41 mRNA (PMID 25729387)
- [Oxaliplatin co-treated with Topotecan] results in increased expression of BIRC3 mRNA (PMID 25729387)
- [Oxaliplatin co-treated with Topotecan] results in decreased expression of BIRC5 mRNA (PMID 25729387)
- [Oxaliplatin co-treated with Topotecan] results in decreased expression of BLK mRNA (PMID 25729387)
- [Oxaliplatin co-treated with Topotecan] results in decreased expression of BLM mRNA (PMID 25729387)
- [Oxaliplatin co-treated with Topotecan] results in decreased expression of BLNK mRNA (PMID 25729387)
- [Oxaliplatin co-treated with Topotecan] results in decreased expression of BLTP1 mRNA (PMID 25729387)
- [Oxaliplatin co-treated with Topotecan] results in decreased expression of BLVRB mRNA (PMID 25729387)
- [Oxaliplatin co-treated with Topotecan] results in increased expression of BMP2 mRNA (PMID 25729387)
- [Oxaliplatin co-treated with Topotecan] results in increased expression of BMP4 mRNA (PMID 25729387)
- [Oxaliplatin co-treated with Topotecan] results in increased expression of BMP5 mRNA (PMID 25729387)
- [Oxaliplatin co-treated with Topotecan] results in increased expression of BMP6 mRNA (PMID 25729387)
- [Oxaliplatin co-treated with Topotecan] results in decreased expression of BOLA3 mRNA (PMID 25729387)
- [Oxaliplatin co-treated with Topotecan] results in decreased expression of BPTF mRNA (PMID 25729387)
- [Oxaliplatin co-treated with Topotecan] results in decreased expression of BRCA1 mRNA (PMID 25729387)
- [Oxaliplatin co-treated with Topotecan] results in decreased expression of BRD10 mRNA (PMID 25729387)
- [Oxaliplatin co-treated with Topotecan] results in decreased expression of BRD9 mRNA (PMID 25729387)
- [Oxaliplatin co-treated with Topotecan] results in increased expression of BST2 mRNA (PMID 25729387)
- [Oxaliplatin co-treated with Topotecan] results in decreased expression of BTAF1 mRNA (PMID 25729387)
- [Oxaliplatin co-treated with Topotecan] results in increased expression of BTBD3 mRNA (PMID 25729387)
- [Oxaliplatin co-treated with Topotecan] results in increased expression of BTG2 mRNA (PMID 25729387)
- [Oxaliplatin co-treated with Topotecan] results in decreased expression of BTRC mRNA (PMID 25729387)
- [Oxaliplatin co-treated with Topotecan] results in decreased expression of BUB1 mRNA (PMID 25729387)
- [Oxaliplatin co-treated with Topotecan] results in decreased expression of BUB1B mRNA (PMID 25729387)
- [Oxaliplatin co-treated with Topotecan] results in decreased expression of BUB3 mRNA (PMID 25729387)
- [Oxaliplatin co-treated with Topotecan] results in decreased expression of BZW2 mRNA (PMID 25729387)
- [Oxaliplatin co-treated with Topotecan] results in increased expression of C11H3ORF70 mRNA (PMID 25729387)
- [Oxaliplatin co-treated with Topotecan] results in increased expression of C13H1ORF115 mRNA (PMID 25729387)
- [Oxaliplatin co-treated with Topotecan] results in decreased expression of C13H1ORF21 mRNA (PMID 25729387)
- [Oxaliplatin co-treated with Topotecan] results in increased expression of C19H1ORF198 mRNA (PMID 25729387)
- [Oxaliplatin co-treated with Topotecan] results in decreased expression of C1H9ORF85 mRNA (PMID 25729387)
- [Oxaliplatin co-treated with Topotecan] results in increased expression of C1QB mRNA (PMID 25729387)
- [Oxaliplatin co-treated with Topotecan] results in increased expression of C1QTNF1 mRNA (PMID 25729387)
- [Oxaliplatin co-treated with Topotecan] results in increased expression of C1QTNF2 mRNA (PMID 25729387)
- [Oxaliplatin co-treated with Topotecan] results in increased expression of C1QTNF5 mRNA (PMID 25729387)
- [Oxaliplatin co-treated with Topotecan] results in increased expression of C1R mRNA (PMID 25729387)
- [Oxaliplatin co-treated with Topotecan] results in increased expression of C1S mRNA (PMID 25729387)
- [Oxaliplatin co-treated with Topotecan] results in increased expression of C2 mRNA (PMID 25729387)
- [Oxaliplatin co-treated with Topotecan] results in decreased expression of C2CD5 mRNA (PMID 25729387)
- [Oxaliplatin co-treated with Topotecan] results in increased expression of C3AR1 mRNA (PMID 25729387)
- [Oxaliplatin co-treated with Topotecan] results in decreased expression of C5H1ORF174 mRNA (PMID 25729387)
- [Oxaliplatin co-treated with Topotecan] results in increased expression of C6 mRNA (PMID 25729387)
- [Oxaliplatin co-treated with Topotecan] results in decreased expression of C8H15ORF61 mRNA (PMID 25729387)
- [Oxaliplatin co-treated with Topotecan] results in decreased expression of CAB39L mRNA (PMID 25729387)
- [Oxaliplatin co-treated with Topotecan] results in decreased expression of CACYBP mRNA (PMID 25729387)
- [Oxaliplatin co-treated with Topotecan] results in increased expression of CADM1 mRNA (PMID 25729387)
- [Oxaliplatin co-treated with Topotecan] results in increased expression of CALD1 mRNA (PMID 25729387)
- [Oxaliplatin co-treated with Topotecan] results in increased expression of CALHM6 mRNA (PMID 25729387)
- [Oxaliplatin co-treated with Topotecan] results in increased expression of CALML4 mRNA (PMID 25729387)
- [Oxaliplatin co-treated with Topotecan] results in increased expression of CAMK1 mRNA (PMID 25729387)
- [Oxaliplatin co-treated with Topotecan] results in decreased expression of CAMK2D mRNA (PMID 25729387)
- [Oxaliplatin co-treated with Topotecan] results in decreased expression of CAMSAP2 mRNA (PMID 25729387)
- [Oxaliplatin co-treated with Topotecan] results in increased expression of CAPN3 mRNA (PMID 25729387)
- [Oxaliplatin co-treated with Topotecan] results in decreased expression of CAPRIN1 mRNA (PMID 25729387)
- [Oxaliplatin co-treated with Topotecan] results in decreased expression of CAR1 mRNA (PMID 25729387)
- [Topotecan co-treated with Oxaliplatin] results in decreased expression of CAR1 mRNA (PMID 25729387)
- [Oxaliplatin co-treated with Topotecan] results in decreased expression of CAR2 mRNA (PMID 25729387)
- [Oxaliplatin co-treated with Topotecan] results in increased expression of CAR3 mRNA (PMID 25729387)
- [Oxaliplatin co-treated with Topotecan] results in increased expression of CAR4 mRNA (PMID 25729387)
- [Oxaliplatin co-treated with Topotecan] results in increased expression of CAR8 mRNA (PMID 25729387)
- [Oxaliplatin co-treated with Topotecan] results in decreased expression of CASK mRNA (PMID 25729387)
- [Oxaliplatin co-treated with Topotecan] results in decreased expression of CASP2 mRNA (PMID 25729387)
- Lycopene inhibits the reaction [Oxaliplatin results in increased expression of CASP3 protein] (PMID 32544411)
- naringin inhibits the reaction [Oxaliplatin results in increased expression of CASP3 mRNA] (PMID 38037725)
- naringin inhibits the reaction [Oxaliplatin results in increased expression of CASP3 protein] (PMID 38037725)
- [Oxaliplatin co-treated with Topotecan] results in decreased expression of CASP8AP2 mRNA (PMID 25729387)
- Lycopene inhibits the reaction [Oxaliplatin results in decreased activity of CAT protein] (PMID 32544411)
- naringin inhibits the reaction [Oxaliplatin results in decreased activity of CAT protein] (PMID 38037725)
- [Oxaliplatin co-treated with Topotecan] results in increased expression of CAV1 mRNA (PMID 25729387)
- [Oxaliplatin co-treated with Topotecan] results in increased expression of CAVIN3 mRNA (PMID 25729387)
- [Oxaliplatin co-treated with Topotecan] results in decreased expression of CBFA2T2 mRNA (PMID 25729387)
- [Oxaliplatin co-treated with Topotecan] results in decreased expression of CBLB mRNA (PMID 25729387)
- [Oxaliplatin co-treated with Topotecan] results in decreased expression of CBR4 mRNA (PMID 25729387)
- [Oxaliplatin co-treated with Topotecan] results in decreased expression of CBX1 mRNA (PMID 25729387)
- [Oxaliplatin co-treated with Topotecan] results in decreased expression of CBX3 mRNA (PMID 25729387)
- [Oxaliplatin co-treated with Topotecan] results in decreased expression of CBX5 mRNA (PMID 25729387)
- [Oxaliplatin co-treated with Topotecan] results in decreased expression of CCDC127 mRNA (PMID 25729387)
- [Oxaliplatin co-treated with Topotecan] results in decreased expression of CCDC34 mRNA (PMID 25729387)
- [Oxaliplatin co-treated with Topotecan] results in decreased expression of CCDC6 mRNA (PMID 25729387)
- [Oxaliplatin co-treated with Topotecan] results in decreased expression of CCDC77 mRNA (PMID 25729387)
- [Oxaliplatin co-treated with Topotecan] results in increased expression of CCDC80 mRNA (PMID 25729387)
- [Oxaliplatin co-treated with Topotecan] results in decreased expression of CCDC91 mRNA (PMID 25729387)
- [Oxaliplatin co-treated with Topotecan] results in increased expression of CCDC92 mRNA (PMID 25729387)
- [Oxaliplatin co-treated with Topotecan] results in decreased expression of CCDC93 mRNA (PMID 25729387)
- [Topotecan co-treated with Oxaliplatin] results in increased expression of CCL13 mRNA (PMID 25729387)
- Aspirin inhibits the reaction [Oxaliplatin results in increased expression of CCL2 mRNA] (PMID 35574720)
- kaempferol inhibits the reaction [Oxaliplatin results in increased expression of CCL2 mRNA] (PMID 35574720)
- [Oxaliplatin co-treated with Topotecan] results in increased expression of CCL2 mRNA (PMID 25729387)
- [Oxaliplatin co-treated with Topotecan] results in increased expression of CCL20 mRNA (PMID 25729387)
- [Oxaliplatin co-treated with Topotecan] results in increased expression of CCL3 mRNA (PMID 25729387)
- [Oxaliplatin co-treated with Topotecan] results in increased expression of CCL4 mRNA (PMID 25729387)
- [Oxaliplatin co-treated with Topotecan] results in increased expression of CCL5 mRNA (PMID 25729387)
- [Oxaliplatin co-treated with Topotecan] results in increased expression of CCL6 mRNA (PMID 25729387)
- [Oxaliplatin co-treated with Topotecan] results in increased expression of CCL7 mRNA (PMID 25729387)
- [Oxaliplatin co-treated with Topotecan] results in increased expression of CCL9 mRNA (PMID 25729387)
- [Oxaliplatin co-treated with Topotecan] results in increased expression of CCN1 mRNA (PMID 25729387)
- [Oxaliplatin co-treated with Topotecan] results in increased expression of CCN2 mRNA (PMID 25729387)
- [Oxaliplatin co-treated with Topotecan] results in increased expression of CCN4 mRNA (PMID 25729387)
- [Oxaliplatin co-treated with Topotecan] results in decreased expression of CCNA2 mRNA (PMID 25729387)
- [Oxaliplatin co-treated with Topotecan] results in decreased expression of CCNB1 mRNA (PMID 25729387)
- [Oxaliplatin co-treated with Topotecan] results in decreased expression of CCNB2 mRNA (PMID 25729387)
- [Oxaliplatin co-treated with Topotecan] results in increased expression of CCND1 mRNA (PMID 25729387)
- [Oxaliplatin co-treated with Topotecan] results in decreased expression of CCNE1 mRNA (PMID 25729387)
- [Oxaliplatin co-treated with Topotecan] results in decreased expression of CCNE2 mRNA (PMID 25729387)
- [Oxaliplatin co-treated with Topotecan] results in decreased expression of CCNF mRNA (PMID 25729387)
- [Oxaliplatin co-treated with Topotecan] results in increased expression of CCNG1 mRNA (PMID 25729387)
- [Oxaliplatin co-treated with Topotecan] results in decreased expression of CCP110 mRNA (PMID 25729387)
- [Oxaliplatin co-treated with Topotecan] results in increased expression of CCR1 mRNA (PMID 25729387)
- [Oxaliplatin co-treated with Topotecan] results in decreased expression of CCR2 mRNA (PMID 25729387)
- [Oxaliplatin co-treated with Topotecan] results in increased expression of CCR3 mRNA (PMID 25729387)
- [Oxaliplatin co-treated with Topotecan] results in increased expression of CCRL2 mRNA (PMID 25729387)
- [Oxaliplatin co-treated with Topotecan] results in decreased expression of CCT2 mRNA (PMID 25729387)
- [Oxaliplatin co-treated with Topotecan] results in decreased expression of CCT8 mRNA (PMID 25729387)
- [Oxaliplatin co-treated with Topotecan] results in increased expression of CD14 mRNA (PMID 25729387)
- [Oxaliplatin co-treated with Topotecan] results in increased expression of CD151 mRNA (PMID 25729387)
- [Oxaliplatin co-treated with Topotecan] affects the expression of CD200 mRNA (PMID 25729387)
- [Oxaliplatin co-treated with Topotecan] results in increased expression of CD200R1 mRNA (PMID 25729387)
- [Oxaliplatin co-treated with Topotecan] results in increased expression of CD200R1L mRNA (PMID 25729387)
- [Oxaliplatin co-treated with Topotecan] results in decreased expression of CD24 mRNA (PMID 25729387)
- [Oxaliplatin co-treated with Topotecan] results in increased expression of CD247 mRNA (PMID 25729387)
- [Oxaliplatin co-treated with Topotecan] results in increased expression of CD248 mRNA (PMID 25729387)
- [Oxaliplatin co-treated with Topotecan] results in decreased expression of CD36 mRNA (PMID 25729387)
- [Topotecan co-treated with Oxaliplatin] results in decreased expression of CD36 mRNA (PMID 25729387)
- [Oxaliplatin co-treated with Topotecan] results in increased expression of CD3D mRNA (PMID 25729387)
- [Oxaliplatin co-treated with Topotecan] results in increased expression of CD3E mRNA (PMID 25729387)
- [Oxaliplatin co-treated with Topotecan] results in increased expression of CD3G mRNA (PMID 25729387)
- [Oxaliplatin co-treated with Topotecan] results in increased expression of CD5 mRNA (PMID 25729387)
- [Oxaliplatin co-treated with Topotecan] results in increased expression of CD5L mRNA (PMID 25729387)
- [Oxaliplatin co-treated with Topotecan] results in increased expression of CD69 mRNA (PMID 25729387)
- [Oxaliplatin co-treated with Topotecan] results in increased expression of CD7 mRNA (PMID 25729387)
- [Oxaliplatin co-treated with Topotecan] results in increased expression of CD74 mRNA (PMID 25729387)
- [Oxaliplatin co-treated with Topotecan] results in increased expression of CD81 mRNA (PMID 25729387)
- [Oxaliplatin co-treated with Topotecan] results in decreased expression of CD82 mRNA (PMID 25729387)
- [Oxaliplatin co-treated with Topotecan] results in increased expression of CD83 mRNA (PMID 25729387)
- [Oxaliplatin co-treated with Topotecan] results in increased expression of CD86 mRNA (PMID 25729387)
- [Oxaliplatin co-treated with Topotecan] results in increased expression of CD8A mRNA (PMID 25729387)
- [Oxaliplatin co-treated with Topotecan] results in decreased expression of CDADC1 mRNA (PMID 25729387)
- [Oxaliplatin co-treated with Topotecan] results in decreased expression of CDC14A mRNA (PMID 25729387)
- [Oxaliplatin co-treated with Topotecan] results in decreased expression of CDC26 mRNA (PMID 25729387)
- [Oxaliplatin co-treated with Topotecan] results in increased expression of CDC42EP1 mRNA (PMID 25729387)
- [Oxaliplatin co-treated with Topotecan] results in increased expression of CDC42EP2 mRNA (PMID 25729387)
- [Oxaliplatin co-treated with Topotecan] results in decreased expression of CDC42SE2 mRNA (PMID 25729387)
- [Oxaliplatin co-treated with Topotecan] results in decreased expression of CDC45 mRNA (PMID 25729387)
- [Oxaliplatin co-treated with Topotecan] results in decreased expression of CDCA2 mRNA (PMID 25729387)
- [Oxaliplatin co-treated with Topotecan] results in decreased expression of CDCA3 mRNA (PMID 25729387)
- [Oxaliplatin co-treated with Topotecan] results in decreased expression of CDCA4 mRNA (PMID 25729387)
- [Oxaliplatin co-treated with Topotecan] results in decreased expression of CDCA7 mRNA (PMID 25729387)
- [Oxaliplatin co-treated with Topotecan] results in decreased expression of CDCA8 mRNA (PMID 25729387)
- [Oxaliplatin co-treated with Topotecan] results in decreased expression of CDH1 mRNA (PMID 25729387)
- [Oxaliplatin co-treated with Topotecan] results in decreased expression of CDH11 mRNA (PMID 25729387)
- [Oxaliplatin co-treated with Topotecan] results in increased expression of CDH2 mRNA (PMID 25729387)
- [Oxaliplatin co-treated with Topotecan] results in increased expression of CDH5 mRNA (PMID 25729387)
- [Oxaliplatin co-treated with Topotecan] results in decreased expression of CDK1 mRNA (PMID 25729387)
- [Oxaliplatin co-treated with Topotecan] results in decreased expression of CDK13 mRNA (PMID 25729387)
- [Oxaliplatin co-treated with Topotecan] results in increased expression of CDK14 mRNA (PMID 25729387)
- [Oxaliplatin co-treated with Topotecan] results in decreased expression of CDK17 mRNA (PMID 25729387)
- [Oxaliplatin co-treated with Topotecan] results in decreased expression of CDK2 mRNA (PMID 25729387)
- [Oxaliplatin co-treated with Topotecan] results in decreased expression of CDK5RAP2 mRNA (PMID 25729387)
- [Oxaliplatin co-treated with Topotecan] results in decreased expression of CDK8 mRNA (PMID 25729387)
- [Oxaliplatin co-treated with Topotecan] results in decreased expression of CDKAL1 mRNA (PMID 25729387)
- [Oxaliplatin co-treated with Topotecan] results in increased expression of CDKN1A mRNA (PMID 25729387)
- [Oxaliplatin co-treated with Topotecan] results in decreased expression of CDKN1B mRNA (PMID 25729387)
- [Oxaliplatin co-treated with Topotecan] results in increased expression of CDKN1C mRNA (PMID 25729387)
- [Oxaliplatin co-treated with Topotecan] results in decreased expression of CDKN2C mRNA (PMID 25729387)
- [Oxaliplatin co-treated with Topotecan] results in decreased expression of CDKN3 mRNA (PMID 25729387)
- [Oxaliplatin co-treated with Topotecan] results in increased expression of CDO1 mRNA (PMID 25729387)
- [Oxaliplatin co-treated with Topotecan] results in decreased expression of CDR2 mRNA (PMID 25729387)
- [Oxaliplatin co-treated with Topotecan] results in decreased expression of CDT1 mRNA (PMID 25729387)
- [Oxaliplatin co-treated with Topotecan] results in increased expression of CEACAM1 mRNA (PMID 25729387)
- [Oxaliplatin co-treated with Topotecan] results in increased expression of CEBPB mRNA (PMID 25729387)
- [Oxaliplatin co-treated with Topotecan] results in increased expression of CELA1 mRNA (PMID 25729387)
- [Oxaliplatin co-treated with Topotecan] results in decreased expression of CELF2 mRNA (PMID 25729387)
- [Oxaliplatin co-treated with Topotecan] results in increased expression of CEMIP2 mRNA (PMID 25729387)
- [Oxaliplatin co-treated with Topotecan] results in decreased expression of CENPE mRNA (PMID 25729387)
- [Oxaliplatin co-treated with Topotecan] results in decreased expression of CENPF mRNA (PMID 25729387)
- [Oxaliplatin co-treated with Topotecan] results in decreased expression of CENPI mRNA (PMID 25729387)
- [Oxaliplatin co-treated with Topotecan] results in decreased expression of CENPK mRNA (PMID 25729387)
- [Oxaliplatin co-treated with Topotecan] results in decreased expression of CENPL mRNA (PMID 25729387)
- [Oxaliplatin co-treated with Topotecan] results in decreased expression of CENPM mRNA (PMID 25729387)
- [Oxaliplatin co-treated with Topotecan] results in decreased expression of CENPN mRNA (PMID 25729387)
- [Oxaliplatin co-treated with Topotecan] results in decreased expression of CENPQ mRNA (PMID 25729387)
- [Oxaliplatin co-treated with Topotecan] results in decreased expression of CENPT mRNA (PMID 25729387)
- [Oxaliplatin co-treated with Topotecan] results in decreased expression of CENPU mRNA (PMID 25729387)
- [Oxaliplatin co-treated with Topotecan] results in decreased expression of CENPW mRNA (PMID 25729387)
- [Oxaliplatin co-treated with Topotecan] results in decreased expression of CEP128 mRNA (PMID 25729387)
- [Oxaliplatin co-treated with Topotecan] results in decreased expression of CEP170 mRNA (PMID 25729387)
- [Oxaliplatin co-treated with Topotecan] results in decreased expression of CEP250 mRNA (PMID 25729387)
- [Oxaliplatin co-treated with Topotecan] results in decreased expression of CEP295 mRNA (PMID 25729387)
- [Oxaliplatin co-treated with Topotecan] results in decreased expression of CEP41 mRNA (PMID 25729387)
- [Oxaliplatin co-treated with Topotecan] results in decreased expression of CEP57 mRNA (PMID 25729387)
- [Oxaliplatin co-treated with Topotecan] results in decreased expression of CEP57L1 mRNA (PMID 25729387)
- [Oxaliplatin co-treated with Topotecan] results in decreased expression of CEP70 mRNA (PMID 25729387)
- [Oxaliplatin co-treated with Topotecan] results in decreased expression of CEP76 mRNA (PMID 25729387)
- [Oxaliplatin co-treated with Topotecan] results in decreased expression of CEP83 mRNA (PMID 25729387)
- [Oxaliplatin co-treated with Topotecan] results in decreased expression of CERT1 mRNA (PMID 25729387)
- [Oxaliplatin co-treated with Topotecan] results in decreased expression of CFAP36 mRNA (PMID 25729387)
- [Oxaliplatin co-treated with Topotecan] results in decreased expression of CFDP1 mRNA (PMID 25729387)
- [Oxaliplatin co-treated with Topotecan] results in increased expression of CFH mRNA (PMID 25729387)
- [Oxaliplatin co-treated with Topotecan] results in increased expression of CFL2 mRNA (PMID 25729387)
- [Oxaliplatin co-treated with Topotecan] results in increased expression of CHAC1 mRNA (PMID 25729387)
- [Oxaliplatin co-treated with Topotecan] results in decreased expression of CHAC2 mRNA (PMID 25729387)
- [Oxaliplatin co-treated with Topotecan] results in decreased expression of CHAF1A mRNA (PMID 25729387)
- [Oxaliplatin co-treated with Topotecan] results in decreased expression of CHAF1B mRNA (PMID 25729387)
- [Oxaliplatin co-treated with Topotecan] results in decreased expression of CHCHD3 mRNA (PMID 25729387)
- [Oxaliplatin co-treated with Topotecan] results in decreased expression of CHCHD5 mRNA (PMID 25729387)
- [Oxaliplatin co-treated with Topotecan] results in decreased expression of CHCT1 mRNA (PMID 25729387)
- [Oxaliplatin co-treated with Topotecan] results in decreased expression of CHD1 mRNA (PMID 25729387)
- [Oxaliplatin co-treated with Topotecan] results in decreased expression of CHD1L mRNA (PMID 25729387)
- [Oxaliplatin co-treated with Topotecan] results in decreased expression of CHD6 mRNA (PMID 25729387)
- [Oxaliplatin co-treated with Topotecan] results in decreased expression of CHD7 mRNA (PMID 25729387)
- [Oxaliplatin co-treated with Topotecan] results in decreased expression of CHEK1 mRNA (PMID 25729387)
- [Oxaliplatin co-treated with Topotecan] results in decreased expression of CHEK2 mRNA (PMID 25729387)
- [Oxaliplatin co-treated with Topotecan] results in decreased expression of CHMP1B2 mRNA (PMID 25729387)
- [Oxaliplatin co-treated with Topotecan] results in decreased expression of CHP1 mRNA (PMID 25729387)
- [Oxaliplatin co-treated with Topotecan] results in decreased expression of CHTF18 mRNA (PMID 25729387)
- [Oxaliplatin co-treated with Topotecan] results in decreased expression of CIAO2A mRNA (PMID 25729387)
- [Oxaliplatin co-treated with Topotecan] results in decreased expression of CIBAR1 mRNA (PMID 25729387)
- [Oxaliplatin co-treated with Topotecan] results in decreased expression of CIT mRNA (PMID 25729387)
- [Oxaliplatin co-treated with Topotecan] affects the expression of CITED4 mRNA (PMID 25729387)
- [Oxaliplatin co-treated with Topotecan] results in decreased expression of CKAP2 mRNA (PMID 25729387)
- [Oxaliplatin co-treated with Topotecan] results in increased expression of CKAP4 mRNA (PMID 25729387)
- [Oxaliplatin co-treated with Topotecan] results in decreased expression of CKAP5 mRNA (PMID 25729387)
- [Oxaliplatin co-treated with Topotecan] results in increased expression of CKB mRNA (PMID 25729387)
- [Oxaliplatin co-treated with Topotecan] results in decreased expression of CKS1B mRNA (PMID 25729387)
- [Oxaliplatin co-treated with Topotecan] results in decreased expression of CKS2 mRNA (PMID 25729387)
- [Oxaliplatin co-treated with Topotecan] results in decreased expression of CLASP1 mRNA (PMID 25729387)
- [Oxaliplatin co-treated with Topotecan] results in decreased expression of CLASP2 mRNA (PMID 25729387)
- [Oxaliplatin co-treated with Topotecan] results in decreased expression of CLCN2 mRNA (PMID 25729387)
- [Oxaliplatin co-treated with Topotecan] results in increased expression of CLDN5 mRNA (PMID 25729387)
- [Oxaliplatin co-treated with Topotecan] results in increased expression of CLEC10A mRNA (PMID 25729387)
- [Oxaliplatin co-treated with Topotecan] results in increased expression of CLEC11A mRNA (PMID 25729387)
- [Oxaliplatin co-treated with Topotecan] results in increased expression of CLEC14A mRNA (PMID 25729387)
- [Oxaliplatin co-treated with Topotecan] results in decreased expression of CLEC16A mRNA (PMID 25729387)
- [Oxaliplatin co-treated with Topotecan] results in increased expression of CLEC1B mRNA (PMID 25729387)
- [Oxaliplatin co-treated with Topotecan] results in increased expression of CLEC4A3 mRNA (PMID 25729387)
- [Oxaliplatin co-treated with Topotecan] results in increased expression of CLIC2 mRNA (PMID 25729387)
- [Oxaliplatin co-treated with Topotecan] results in increased expression of CLMP mRNA (PMID 25729387)
- [Oxaliplatin co-treated with Topotecan] results in decreased expression of CLN8 mRNA (PMID 25729387)
- [Oxaliplatin co-treated with Topotecan] results in decreased expression of CLSPN mRNA (PMID 25729387)
- [Oxaliplatin co-treated with Topotecan] results in increased expression of CLSTN1 mRNA (PMID 25729387)
- [Oxaliplatin co-treated with Topotecan] results in increased expression of CLU mRNA (PMID 25729387)
- [Oxaliplatin co-treated with Topotecan] results in decreased expression of CMAH mRNA (PMID 25729387)
- [Oxaliplatin co-treated with Topotecan] results in decreased expression of CMC1 mRNA (PMID 25729387)
- [Oxaliplatin co-treated with Topotecan] results in decreased expression of CMC2 mRNA (PMID 25729387)
- [Oxaliplatin co-treated with Topotecan] results in decreased expression of CMIP mRNA (PMID 25729387)
